EC 1.2.1.8: betaine-aldehyde dehydrogenase (BRENDA) (part 6 of 6)
Reaction: Betaine aldehyde + NAD+ + H2O = betaine + NADH + 2 H+

Liu, Y.; Song, Y.; Zeng, S.; Patra, B.; Yuan, L.; Wang, Y. Isolation and characterization of a salt stress-responsive betaine aldehyde dehydrogenase in Lycium ruthenicum Murr (2018), Physiol. Plant., 163, 73-87 .
Organisms: Lycium ruthenicum, no activity in Lycium ruthenicum
Protein: A0A1P8VFW6 (from Turpan Desert Botanical Garden of the Chinese Academy of Sciences, China) [Lycium ruthenicum]; UniProt ID A0A1P8VFW6 [no activity in Lycium ruthenicum]
Natural substrates and products: betaine aldehyde + NAD+ + H2O -> betaine + NADH + 2 H+ [Lycium ruthenicum]
Substrates and products: the enzyme is also active with 4-aminobutyraldehyde and 3-aminopropionaldehyde, EC 1.2.1.19 [Lycium ruthenicum]
Cofactors: NAD+ [Lycium ruthenicum]
KM: Michaelis-Menten kinetics, except for LrAMADH1 on 4-aminobutyraldehyde [Lycium ruthenicum]; 0.665 mM for Betaine aldehyde (pH 8.0, 30°C, recombinant isozyme LrAMADH1) [Lycium ruthenicum]
kcat: 0.004 s-1 for Betaine aldehyde (pH 8.0, 30°C, recombinant isozyme LrAMADH1) [Lycium ruthenicum]
kcat/KM: 0.006 mM-1 s-1 for Betaine aldehyde (pH 8.0, 30°C, recombinant isozyme LrAMADH1) [Lycium ruthenicum]
Function: metabolism (in higher plants, glycine betaine (GB) is synthesized by two-step oxidation of choline. The first step is catalyzed by ferredoxin-dependent choline monooxygenase (CMO, EC 1.14.15.7) to produce betaine aldehyde (BAL). BAL is converted to GB by aminoaldehyde dehydrogenase (AMADH, EC 1.2.1.19) containing the activities of betaine aldehyde dehydrogenase (BADH)) [Lycium ruthenicum]; for Ile445 containing AMADHs, the existence of Asn290 rather than Thr290 leads to detectable BADH activity [Lycium ruthenicum]; physiological function (isozyme LrAMADH1 shows low betaine aldehyde dehydrogenase activity, but is proved as bona fide BADH, which involves in glycine betaine (GB) synthesis in planta and responds to salt stress in Lycium ruthenicum plants) [Lycium ruthenicum]
Expression: up-regulated (in NaCl treated seedlings, accompanied by elevated GB accumulation, expression of LrAMADH1 is upregulated, indicating response of LrAMADH1 to salt stress in Lycium ruthenicum) [Lycium ruthenicum]
Source tissue: fruit [Lycium ruthenicum]; tissue specific enzyme expression analysis by quantitative real-time PCR [Lycium ruthenicum]; seedling [Lycium ruthenicum]
pH optimum: 8 (assay at) [Lycium ruthenicum]
Temperature optimum: 30 °C (assay at) [Lycium ruthenicum]
Cloning: gene AMADH1, sequence comparisons, recombinant expression of His-tagged enzyme in Escherichia coli strain BL21(DE3), quantitative real-time PCR enzyme expression analysis [Lycium ruthenicum]
Purification: recombinant His-tagged isozyme AMADH1 from Escherichia coli strain BL21(DE3) by nickel affinity chromatography [Lycium ruthenicum]
Application: biotechnology (overexpression of AMADHs with high BADH activities is an important strategy to genetically engineer Solanaceae crop plants, such as tomato and tobacco, to produe glycine betaine) [Lycium ruthenicum]
Names used: AMADH [Lycium ruthenicum]; AMADH1 [Lycium ruthenicum]; aminoaldehyde dehydrogenase [Lycium ruthenicum]; BADH [Lycium ruthenicum]; betaine aldehyde dehydrogenase [Lycium ruthenicum]; see also EC 1.2.1.19 [Lycium ruthenicum]

Kumari, A.; Kapoor, R.; Bhatla, S.C. Nitric oxide and light co-regulate glycine betaine homeostasis in sunflower seedling cotyledons by modulating betaine aldehyde dehydrogenase transcript levels and activity (2019), Plant Signal. Behav., 14, 1666656 .
Organisms: Helianthus annuus
Protein: BADH (C8CBI9)
Natural substrates and products: betaine aldehyde + NAD+ + H2O -> betaine + NADH + 2 H+
Cofactors: NAD+
Function: metabolism (NO's involvement in the biosynthetic pathway of GB production in plants takes place prior to the involvement of BADH in converting the toxic intermediate betaine aldehyde to GB. The extent of the impact of NO on GB content and BADH activity also varies with light exposure, but the pattern observed is similar to that observed in dark-grown seedlings); physiological function (nitric oxide and light co-regulate glycine betaine (GB) homeostasis in sunflower seedling cotyledons by modulating betaine aldehyde dehydrogenase transcript levels and activity. A reasonable amount of GB is being constitutively synthesized in sunflower seedling cotyledons. Sensing of NaCl stress, however, enhances the GB concentration by several folds. Analysis of GB accumulation at three different growth stages of seedling cotyledons (2, 4, and 6 days old) shows that accumulation is age dependent. NaCl stress and availability of NO regulate BADH activity and, therefore, accumulation of GB)
Expression: betaine aldehyde dehydrogenase transcript levels and activity are differentially modulated by NO in light and dark growth conditions. The extent of the impact of NO on GB content and BADH activity also varies with light exposure, but the pattern observed is similar to that observed in dark-grown seedlings. Betaine aldehyde dehydrogenase transcript levels and activity are differentially modulated by NO in light and dark growth conditions
Localisation: chloroplast stroma
Source tissue: cotyledon; primary synthesis and accumulation of glycine betaine involving the enzyme occur in young parts of plants, and it is then transported to the older regions/tissues through phloem; seedling
Application: nitric oxide and light co-regulate glycine betaine homeostasis in sunflower seedling cotyledons by modulating betaine aldehyde dehydrogenase transcript levels and activity
Names used: BADH; betaine aldehyde dehydrogenase

Baicharoen, A.; Vijayan, R.; Pongprayoon, P. Structural insights into betaine aldehyde dehydrogenase (BADH2) from Oryza sativa explored by modeling and simulations (2018), Sci. Rep., 8, 12892 .
Organisms: Oryza sativa Japonica Group
Protein: BADH1 (O24174)
Function: the 3D dimeric structure of BADH2 is modeled using homology modeling. Each monomer comprises of 3 domains (substrate-binding, NAD+-binding, and oligomerization domains). The NAD+-binding domain is the most mobile. A scissor-like motion is observed between the monomers. Inside the binding pocket, N162 and E260 are tethered by strong hydrogen bonds to residues in close proximity. In contrast, the catalytic C294 is very mobile and interacts occasionally with N162. The flexibility of the nucleophilic C294 can facilitate the attack of free carbonyl on an aldehyde substrate. Mainly, N162, E260, C294 are found to play a role in catalytic activity. C294 and E260 are involved in a key step of hemithioacetal-enzyme formation, while N162 helps stabilize an intermediate. Molecular dynamics (MD) simulations of substrate-bound enzyme. Both N162 and C294 form different degrees of hydrogen bonds. C294 seems to weakly hydrogen bond with adjacent amino acids (below 1% of hydrogen bonds with N162), whereas N162 forms a strong hydrogen bond with Q292 (over90%). Apparently, C294 seems to be flexible, whilst N162 is tethered by Q292 inside a pocket. The catalytic C294 is located in the middle of a cavity. The high flexibility of C294 which supports the role of the nucleophile C294's ability to attack a free carbonyl group of a bound substrate. On the contrary, N162 and E260 appear to be rigid due to strong interactions with their neighbours. Such interactions tethering N162 and E260 may help to shape a suitable environment for a catalytic activity; physiological function betaine aldehyde dehydrogenase 2 (BADH2) plays a key role in the accumulation of 2-acetyl-1-pyrroline (2AP), a fragrant compound in rice (Oryza sativa). BADH2 catalyses the oxidation of aminoaldehydes to carboxylic acids. But the inactive BADH2 is known to promote fragrance in rice
Subunits: dimer the 3D dimeric structure of BADH2 is modeled using homology modeling. Each monomer comprises of 3 domains (substrate-binding, NAD+-binding, and oligomerization domains). The NAD+-binding domain is the most mobile. A scissor-like motion is observed between the monomers. Key inter-subunit salt bridges contributing to dimerization are identified. E487, D491, E492, K498, and K502 form strong salt bridges with charged residues on the adjacent monomer. Specifically, the nearly permanent R430-E487 hydrogen bond (over 90%) highlights its key role in dimer association
Application: food industry the BADH2 could play a role in the improvement of rice fragrance, which could lead to an enhancement in rice quality and market price
Names used: BADH2; betaine aldehyde dehydrogenase 2